Left side:
- holo-[mycocerosate synthase]: GENERIC:12641; reactive part O-(pantetheine-4'-phosphoryl)-L-serine residue (CHEBI:64479)
- a long-chain fatty acyl-AMP [long-chain fatty acyl-AMP(1−)]: CHEBI:136562; formula C11H12N5O8PR, charge -1; SMILES *C(=O)OP(=O)([O-])OC[C@H]1O[C@@H](n2cnc3c(N)ncnc32)[C@H](O)[C@@H]1O
Right side:
- a long-chain fatty acyl-[mycocerosate synthase]: GENERIC:13239; reactive part O-(S-[long-chain fatty acyl]pantetheine-4'-phosphoryl)serine residue (CHEBI:133243)
- AMP [adenosine 5'-monophosphate(2−)]: CHEBI:456215; formula C10H12N5O7P, charge -2; SMILES Nc1ncnc2c1ncn2[C@@H]1O[C@H](COP(=O)([O-])[O-])[C@@H](O)[C@H]1O
- H(+) [hydron]: CHEBI:15378; formula H, charge 1; SMILES [H+]
Reaction SMILES (left to right): *N[C@@H](COP(=O)([O-])OCC(C)(C)[C@@H](O)C(=O)NCCC(=O)NCCS)C(*)=O.*C(=O)OP(=O)([O-])OC[C@H]1O[C@@H](N2/C=N\C3=C2N=CN=C3N)[C@H](O)[C@@H]1O>>*N[C@@H](COP(=O)([O-])OCC(C)(C)[C@@H](O)C(=O)NCCC(=O)NCCSC(*)=O)C(*)=O.NC1=NC=NC2=C1N=CN2[C@@H]1O[C@H](COP(=O)([O-])[O-])[C@@H](O)[C@H]1O.[H+]
Status: approved, chemically balanced.

Enzymes curated in Swiss-Prot (4 proteins, 4 organisms):
- Mycobacterium tuberculosis (strain ATCC 25618 / H37Rv): fadD28, Long-chain-fatty-acid--AMP ligase FadD28 (P9WQ59; physiological direction left-to-right; experimental; PMID:24831705)
- Mycobacterium bovis (strain ATCC BAA-935 / AF2122/97): fadD28, Long-chain-fatty-acid--AMP ligase FadD28 (Q02278; physiological direction left-to-right; by similarity)
- Mycobacterium marinum (strain ATCC BAA-535 / M): fadD28, Long-chain-fatty-acid--AMP ligase FadD28 (B2HIM0; physiological direction left-to-right; by similarity)
- Mycobacterium tuberculosis (strain CDC 1551 / Oshkosh): fadD28, Long-chain-fatty-acid--AMP ligase FadD28 (P9WQ58; physiological direction left-to-right; by similarity)

Literature: PMID:16582482, PMID:25561717, PMID:19182784, PMID:9098059, PMID:24831705

These participants make up RHEA:52340: holo-[mycocerosate synthase] + a long-chain fatty acyl-AMP = a long-chain fatty acyl-[mycocerosate synthase] + AMP + H(+)
Cross-references: MetaCyc RXN-18532
Comment: RHEA:52340 part of RHEA:10696
Specific form of: a long-chain fatty acyl-AMP + holo-[ACP] = a long-chain fatty acyl-[ACP] + AMP + H(+) (RHEA:63632)
